Regulon: GlnR regulon
Species: Oenococcus oeni PSU-1
Database: RegPrecise 3
Biological process: Nitrogen assimilation
Effector: Phosphorylated NtrB, signal histidine kinase
Regulator family: MerR
Regulator locus tag: OEOE_0951
Regulog: GlnR - Lactobacillaceae
Regulator type: Transcription factor
Regulation mode: repressor
Size: 3 genes in 2 operons
Method: comparative genomics reconstruction; positions are relative to the first gene's start codon

Regulated operons:
Operon nrgA
  Site: TTGTTATATTAGTTAACAC at -62 (score 4.8)
  nrgA (OEOE_1679): Ammonium transporter
Operon glnR-glnA
  Site: ATGTTAGCTTTCCTAACAT at -67 (score 5.7)
  glnR (OEOE_0951): Nitrogen metabolism transcriptional regulator, MerR family
  glnA (OEOE_0952): Glutamine synthetase type I (EC 6.3.1.2)
